Ortholog: UDP-N-acetylglucosamine 4,6-dehydratase
KEGG ortholog K24301
Symbol: lea1
EC: 4.2.1.135

Reactions catalysed
- UDP-N-acetyl-alpha-D-glucosamine <=> UDP-2-acetamido-4-dehydro-2,6-dideoxyglucose + H2O (R10266)

Pathways
- Biosynthesis of various nucleotide sugars (map00541)
- Metabolic pathways (map01100)
- Biosynthesis of nucleotide sugars (map01250)

Functional classification
- Enzymes > 4. Lyases > 4.2  Carbon-oxygen lyases > 4.2.1  Hydro-lyases > 4.2.1.135  UDP-N-acetylglucosamine 4,6-dehydratase (configuration-retaining)

Cross-references
- COG: COG1086

References
- Li X et al. Structural and genetic characterization of the O-antigen of Escherichia coli O161 containing a derivative of a higher acidic diamino sugar, legionaminic acid. Carbohydr Res 345:1581-7 (2010) doi:10.1016/j.carres.2010.04.008
- McDonald ND et al. Structural and functional characterization of a modified legionaminic acid involved in glycosylation of a bacterial lipopolysaccharide. J Biol Chem 293:19113-19126 (2018) doi:10.1074/jbc.RA118.004966
